MNXR206484: reaction in the MetaNetX namespace

Reaction: H(+) [side 1] + ADP [side 1] + pyridoxamine [side 1] + phosphate [side 1] = ATP [side 1] + pyridoxamine [side 2] + H2O [side 1]
Mass and charge balanced. Transport between compartments.

The same reaction in each source database:
- VMH PYDAMabc: Water [cytosol] + ATP [cytosol] + Pyridoxamine [extracellular] => h [cytosol] + ADP [cytosol] + hydrogenphosphate [cytosol] + Pyridoxamine [cytosol]
- VMH PYDAMabcpp: Water [cytosol] + ATP [cytosol] + Pyridoxamine [periplasm] => h [cytosol] + ADP [cytosol] + hydrogenphosphate [cytosol] + Pyridoxamine [cytosol]
